3-Oxohexanoyl-CoA
KEGG compound C05269
Also called: 3-Ketohexanoyl-CoA

Properties
  Formula: C27H44N7O18P3S
  Exact mass: 879.1676
  Mol weight: 879.66

Reactions
  Acetyl-CoA + Butanoyl-CoA <=> CoA + 3-Oxohexanoyl-CoA (R01177, EC 2.3.1.16, 2.3.1.9)
  (S)-Hydroxyhexanoyl-CoA + NAD+ <=> 3-Oxohexanoyl-CoA + NADH + H+ (R04748, EC 1.1.1.211, 1.1.1.35)

Pathways
  Fatty acid elongation (map00062)
  Fatty acid degradation (map00071)
  Metabolic pathways (map01100)
  Fatty acid metabolism (map01212)

Modules
  Fatty acid elongation in mitochondria (M00085)
  beta-Oxidation (M00087)

Classification
  Lipids > FA  Fatty acyls > FA07 Fatty esters > FA0705 Fatty acyl CoAs

Cross-references
  CAS: 19774-86-8
  PubChem: 7656
  ChEBI: 27648
  LIPIDMAPS: LMFA07050242
  J-GLOBAL: J2.755.105J
